Curated chemical-gene interactions, Comparative Toxicogenomics Database
Organism: Homo sapiens

Interactions in context:
- the compound binds to and results in decreased activity of TRPV1 protein (PMID 17626206)

Compound: N-(7-hydroxy-5,6,7,8-tetrahydronaphthalen-1-yl)-3-(2-(piperidin-1-yl)-6-(trifluoromethyl)pyridin-3-yl)acrylamide (MeSH C521703)
